Candidate Homo sapiens genes, from OCR of the figure and alias matching: TRADD, BID, BAD, FAS, CASP10, FADD, CASP9, HTRA2, DIABLO, ENDOG, NAIP, XIAP

Caption: A map of the molecular mechanisms of apoptosis []. Apoptosis pathways can be initiated by different stimuli. The left side shows death receptor ligation at the plasma membrane (A), and the right side shows activation at the mitochondria (B). Stimulation of the death receptor results in receptor aggregation and recruitment of the adaptor molecule FADD and caspase 8. Upon recruitment, caspase 8 becomes activated and initiates apoptosis by the direct cleavage of downstream effector caspases. The intrinsic pathway can be initiated in mitochondria by stress stimuli and is regulated by the balance of the action of pro-apoptotic and anti-apoptotic Bcl-2 protein family members. (C) Inhibitor of apoptosis proteins (IAPs) and other signal transduction molecules are able to diminish the effect of caspase 8 activation.
Paper: The Role of Apoptosis in the Pathology of Pancreatic Cancer. Nicole Samm, et al. Cancers (Basel). 2011 Mar;3(1):1-16. PMC3756346, F2
Pathway figure: Map of the molecular mechanisms of apoptosis
